apela (ZFIN:ZDB-GENE-090313-116)
Organism: Danio rerio
Type: Gene Ontology causal activity model

Annotated activities:
- apela acts causally upstream of or within cell migration involved in gastrulation [PMID 24407481]
- apela acts causally upstream of or within mesoderm migration involved in gastrulation [PMID 29117894]
- apela acts causally upstream of or within endodermal cell differentiation [PMID 24316148]
- apela acts causally upstream of or within cell migration involved in mesendoderm migration [PMID 24407481]
- apela acts causally upstream of or within chordate embryonic development [PMID 24407481]
- apela acts causally upstream of or within angioblast cell migration from lateral mesoderm to midline [PMID 26017639]
- apela acts causally upstream of or within apelin receptor signaling pathway [PMID 24407481]
Other statements:
- apela (located in extracellular region) [PMID 24407481]